Cholesterol (part 3 of 3)
Homo sapiens, Comparative Toxicogenomics Database, MeSH D002784

- [[Oleic Acid co-treated with Palmitic Acid] affects cholesterol metabolic process] which results in increased abundance of Cholesterol, in Hep G2 Cells (PMID 39536891)
- [Organophosphorus Compounds affects cholesterol metabolic process] which results in increased abundance of Cholesterol, in THP-1 Cells (PMID 39115886)
- [Palmitic Acid affects cholesterol metabolic process] which results in increased abundance of Cholesterol, in Hep G2 Cells, Intracellular Space (PMID 26400185)
- [Palmitic Acid affects cholesterol metabolic process] which results in increased abundance of Cholesterol, in Microvessels, Endothelial Cells, Cell Line (PMID 35747990)
- [[Palmitic Acid co-treated with Oleic Acid] affects cholesterol metabolic process] which results in increased abundance of Cholesterol, in Hep G2 Cells (PMID 32976958)
- [perfluoro-n-nonanoic acid affects cholesterol metabolic process] which affects the abundance of Cholesterol, in Serum (PMID 33993001, 36069575)
- [perfluorooctane sulfonic acid affects cholesterol metabolic process] which affects the abundance of Cholesterol, in Serum (PMID 36069575)
- [perfluorooctane sulfonic acid affects cholesterol metabolic process] which results in decreased abundance of Cholesterol, in Liver, Cell Line (PMID 32588087)
- [perfluorooctanoic acid affects cholesterol metabolic process] which results in decreased abundance of Cholesterol, in Liver, Cell Line, Tumor (PMID 32253466)
- [perfluoroundecanoic acid affects cholesterol metabolic process] which affects the abundance of Cholesterol, in Serum (PMID 33993001)
- pterostilbene inhibits the reaction [[Ethanol affects cholesterol metabolic process] which results in increased abundance of Cholesterol], in Hepatocytes, Cell Line, Transformed (PMID 34474091)
- qidan inhibits the reaction [[Oleic Acid affects cholesterol metabolic process] which results in increased abundance of Cholesterol], in Hep G2 Cells (PMID 36592823)
- [Ribavirin affects cholesterol metabolic process] which results in decreased abundance of Cholesterol, in Lung, Cell Line, Tumor (PMID 36529159)
- RIPK3 protein inhibits the reaction [pterostilbene inhibits the reaction [[Ethanol affects cholesterol metabolic process] which results in increased abundance of Cholesterol]], in Hepatocytes, Cell Line, Transformed (PMID 34474091)
- Sirolimus inhibits the reaction [[1,3-dichloro-2-propanol affects cholesterol metabolic process] which results in increased abundance of Cholesterol], in Hep G2 Cells (PMID 33581215)
- [U 0126 affects cholesterol metabolic process] which results in decreased abundance of Cholesterol, in Breast, Cell Line, Tumor (PMID 33393692)
- [Valproic Acid affects cholesterol metabolic process] which results in increased abundance of Cholesterol, in Hepatocytes, Cell Line (PMID 33007364)
- [Valproic Acid affects cholesterol metabolic process] which results in increased abundance of Cholesterol, in Hep G2 Cells (PMID 39147356)
- [[Volatile Organic Compounds co-treated with Ozone] affects cholesterol metabolic process] which results in decreased abundance of Cholesterol, in Lung, Cell Line (PMID 32699268)
- YY1 protein inhibits the reaction [jujuboside A inhibits the reaction [[[Fatty Acids, Nonesterified co-treated with Glucose] affects cholesterol metabolic process] which results in increased abundance of Cholesterol]], in Hep G2 Cells (PMID 39059604)
- 2-chloro-5-nitrobenzanilide inhibits the reaction [[triphenyl phosphate affects lipid metabolic process] which results in increased secretion of Cholesterol], in Placenta, Trophoblasts, Cell Line, Tumor, Extracellular Fluid (PMID 38450882)
- Agmatine inhibits the reaction [[Palmitic Acid affects lipid metabolic process] which results in increased abundance of Cholesterol], in Microvessels, Endothelial Cells, Cell Line (PMID 35747990)
- CD36 protein affects the reaction [[triphenyl phosphate affects lipid metabolic process] which results in increased secretion of Cholesterol], in Placenta, Trophoblasts, Cell Line, Tumor, Extracellular Fluid (PMID 38450882)
- dorsomorphin inhibits the reaction [Agmatine inhibits the reaction [[Palmitic Acid affects lipid metabolic process] which results in increased abundance of Cholesterol]], in Microvessels, Endothelial Cells, Cell Line (PMID 35747990)
- [Palmitic Acid affects lipid metabolic process] which results in increased abundance of Cholesterol, in Microvessels, Endothelial Cells, Cell Line (PMID 35747990)
- [triphenyl phosphate affects lipid metabolic process] which results in increased secretion of Cholesterol, in Placenta, Trophoblasts, Cell Line, Tumor, Extracellular Fluid (PMID 38450882)
- Cholesterol inhibits the reaction [[capivasertib co-treated with Chloroquine] affects lysosome organization], in Urinary Bladder, Cell Line, Tumor (PMID 26853465)
- Cholesterol inhibits the reaction [Chloroquine affects lysosome organization], in Urinary Bladder, Cell Line, Tumor (PMID 26853465)
- Cholesterol inhibits the reaction [arachidonyl dopamine results in decreased matrix metallopeptidase secretion], in Breast, Cell Line, Tumor (PMID 33393692)
- Cholesterol inhibits the reaction [[arachidonyl dopamine results in decreased matrix metallopeptidase secretion] which results in decreased metallopeptidase activity], in Breast, Cell Line, Tumor (PMID 33393692)
- [bisphenol F affects metabolic process] which affects the abundance of Cholesterol, in Colon (PMID 34774955)
- Cholesterol inhibits the reaction [arachidonyl dopamine results in decreased metallopeptidase activity], in Breast, Cell Line, Tumor (PMID 33393692)
- [COX1 protein co-treated with COX2 protein co-treated with COX3 protein co-treated with Copper co-treated with heme a co-treated with Cholesterol] results in increased mitochondrial cytochrome c oxidase assembly (PMID 25037006)
- [EGF protein affects the susceptibility to [[[EGF protein binds to 1,2-dioleoyl-3-phosphoethanolamine-n-(poly(ethyleneglycol))-hydroxy succinamide] co-treated with [1,2-distearoyllecithin co-treated with Cholesterol co-treated with 1,2-distearoyl-sn-glycero-3-phosphoethanolamine-N-methoxy-poly(ethylene glycol 2000)]] co-treated with Silver Compounds]] which results in increased negative regulation of cellular metabolic process, in Foreskin, Fibroblasts (PMID 35385781)
- [[[EGF protein binds to 1,2-dioleoyl-3-phosphoethanolamine-n-(poly(ethyleneglycol))-hydroxy succinamide] co-treated with [1,2-distearoyllecithin co-treated with Cholesterol co-treated with 1,2-distearoyl-sn-glycero-3-phosphoethanolamine-N-methoxy-poly(ethylene glycol 2000)]] co-treated with Silver Compounds] results in increased negative regulation of cellular metabolic process, in Foreskin, Fibroblasts (PMID 35385781)
- [[[EGF protein binds to 1,2-dioleoyl-3-phosphoethanolamine-n-(poly(ethyleneglycol))-hydroxy succinamide] co-treated with [1,2-distearoyllecithin co-treated with Cholesterol co-treated with 1,2-distearoyl-sn-glycero-3-phosphoethanolamine-N-methoxy-poly(ethylene glycol 2000)]] co-treated with Silver Compounds] results in increased negative regulation of cellular metabolic process, in A549 Cells (PMID 35385781)
- [[[EGF protein binds to 1,2-dioleoyl-3-phosphoethanolamine-n-(poly(ethyleneglycol))-hydroxy succinamide] co-treated with [1,2-distearoyllecithin co-treated with Cholesterol co-treated with 1,2-distearoyl-sn-glycero-3-phosphoethanolamine-N-methoxy-poly(ethylene glycol 2000)]] co-treated with Silver Compounds] results in increased negative regulation of cellular metabolic process, in Tongue, Cell Line, Tumor (PMID 35385781)
- [[EGF protein binds to 1,2-dioleoyl-3-phosphoethanolamine-n-(poly(ethyleneglycol))-hydroxy succinamide] co-treated with [1,2-distearoyllecithin co-treated with Cholesterol co-treated with 1,2-distearoyl-sn-glycero-3-phosphoethanolamine-N-methoxy-poly(ethylene glycol 2000)]] inhibits the reaction [Silver Compounds results in increased negative regulation of cellular metabolic process], in Foreskin, Fibroblasts (PMID 35385781)
- [[EGF protein binds to 1,2-dioleoyl-3-phosphoethanolamine-n-(poly(ethyleneglycol))-hydroxy succinamide] co-treated with [1,2-distearoyllecithin co-treated with Cholesterol co-treated with 1,2-distearoyl-sn-glycero-3-phosphoethanolamine-N-methoxy-poly(ethylene glycol 2000)]] promotes the reaction [Silver Compounds results in increased negative regulation of cellular metabolic process], in A549 Cells (PMID 35385781)
- [[EGF protein binds to 1,2-dioleoyl-3-phosphoethanolamine-n-(poly(ethyleneglycol))-hydroxy succinamide] co-treated with [1,2-distearoyllecithin co-treated with Cholesterol co-treated with 1,2-distearoyl-sn-glycero-3-phosphoethanolamine-N-methoxy-poly(ethylene glycol 2000)]] promotes the reaction [Silver Compounds results in increased negative regulation of cellular metabolic process], in Tongue, Cell Line, Tumor (PMID 35385781)
- EGF protein inhibits the reaction [[[[EGF protein binds to 1,2-dioleoyl-3-phosphoethanolamine-n-(poly(ethyleneglycol))-hydroxy succinamide] co-treated with [1,2-distearoyllecithin co-treated with Cholesterol co-treated with 1,2-distearoyl-sn-glycero-3-phosphoethanolamine-N-methoxy-poly(ethylene glycol 2000)]] co-treated with Silver Compounds] results in increased negative regulation of cellular metabolic process], in A549 Cells (PMID 35385781)
- EGF protein inhibits the reaction [[[[EGF protein binds to 1,2-dioleoyl-3-phosphoethanolamine-n-(poly(ethyleneglycol))-hydroxy succinamide] co-treated with [1,2-distearoyllecithin co-treated with Cholesterol co-treated with 1,2-distearoyl-sn-glycero-3-phosphoethanolamine-N-methoxy-poly(ethylene glycol 2000)]] co-treated with Silver Compounds] results in increased negative regulation of cellular metabolic process], in Tongue, Cell Line, Tumor (PMID 35385781)
- 2,4,6-trimethyl-N-((3'-(methylsulfonyl)-4-biphenylyl)methyl)-N-((5-(trifluoromethyl)-2-furanyl)methyl)benzenesulfonamide inhibits the reaction [[alisol B 23-acetate results in increased negative regulation of cholesterol biosynthetic process] which results in decreased abundance of Cholesterol], in Caco-2 Cells (PMID 33234731)
- [alisol B 23-acetate results in increased negative regulation of cholesterol biosynthetic process] which results in decreased abundance of Cholesterol, in Hepatocytes (PMID 35523117)
- [alisol B 23-acetate results in increased negative regulation of cholesterol biosynthetic process] which results in decreased abundance of Cholesterol, in Caco-2 Cells (PMID 33234731)
- pregna-4,17-diene-3,16-dione inhibits the reaction [[alisol B 23-acetate results in increased negative regulation of cholesterol biosynthetic process] which results in decreased abundance of Cholesterol], in Hepatocytes (PMID 35523117)
- Cholesterol results in increased negative regulation of protein autoubiquitination, in HEK293 Cells (PMID 30545937)
- [Cholesterol results in increased negative regulation of protein autoubiquitination] which results in decreased degradation of MARCHF6 protein, in HEK293 Cells (PMID 30545937)
- [[[EGF protein binds to 1,2-dioleoyl-3-phosphoethanolamine-n-(poly(ethyleneglycol))-hydroxy succinamide] co-treated with [1,2-distearoyllecithin co-treated with Cholesterol co-treated with 1,2-distearoyl-sn-glycero-3-phosphoethanolamine-N-methoxy-poly(ethylene glycol 2000)]] co-treated with Silver Compounds] results in increased negative regulation of superoxide dismutase activity, in Foreskin, Fibroblasts (PMID 35385781)
- [[EGF protein binds to 1,2-dioleoyl-3-phosphoethanolamine-n-(poly(ethyleneglycol))-hydroxy succinamide] co-treated with [1,2-distearoyllecithin co-treated with Cholesterol co-treated with 1,2-distearoyl-sn-glycero-3-phosphoethanolamine-N-methoxy-poly(ethylene glycol 2000)]] results in increased negative regulation of superoxide dismutase activity, in Foreskin, Fibroblasts (PMID 35385781)
- [EGF protein co-treated with [[[EGF protein binds to 1,2-dioleoyl-3-phosphoethanolamine-n-(poly(ethyleneglycol))-hydroxy succinamide] co-treated with [1,2-distearoyllecithin co-treated with Cholesterol co-treated with 1,2-distearoyl-sn-glycero-3-phosphoethanolamine-N-methoxy-poly(ethylene glycol 2000)]] co-treated with Silver Compounds]] results in increased negative regulation of superoxide dismutase activity, in Foreskin, Fibroblasts (PMID 35385781)
- [EGF protein co-treated with [[EGF protein binds to 1,2-dioleoyl-3-phosphoethanolamine-n-(poly(ethyleneglycol))-hydroxy succinamide] co-treated with [1,2-distearoyllecithin co-treated with Cholesterol co-treated with 1,2-distearoyl-sn-glycero-3-phosphoethanolamine-N-methoxy-poly(ethylene glycol 2000)]]] results in increased negative regulation of superoxide dismutase activity, in Foreskin, Fibroblasts (PMID 35385781)
- Cholesterol results in decreased positive regulation of autophagosome maturation, in Hep G2 Cells (PMID 28275691)
- alisol B 23-acetate inhibits the reaction [[Fatty Acids results in increased positive regulation of cholesterol biosynthetic process] which results in increased abundance of Cholesterol], in Hepatocytes (PMID 32739470)
- [diosbulbin B results in increased positive regulation of cholesterol biosynthetic process] which results in increased abundance of Cholesterol, in Hep G2 Cells (PMID 39368342)
- [Fatty Acids results in increased positive regulation of cholesterol biosynthetic process] which results in increased abundance of Cholesterol, in Hepatocytes (PMID 32739470)
- [alisol B 23-acetate results in increased positive regulation of cholesterol efflux] which results in decreased abundance of Cholesterol, in Hepatocytes (PMID 35523117)
- isosilybin A promotes the reaction [[APOA1 protein results in increased positive regulation of cholesterol efflux] which results in increased secretion of Cholesterol], in Macrophages, THP-1 Cells (PMID 26729088)
- Chloroquine promotes the reaction [[lead acetate results in increased positive regulation of cholesterol import] which results in increased abundance of Cholesterol], in Hep G2 Cells (PMID 34842334)
- [lead acetate results in increased positive regulation of cholesterol import] which results in increased abundance of Cholesterol, in Hep G2 Cells (PMID 34842334)
- Sirolimus inhibits the reaction [[lead acetate results in increased positive regulation of cholesterol import] which results in increased abundance of Cholesterol], in Hep G2 Cells (PMID 34842334)
- SRT1720 inhibits the reaction [[lead acetate results in increased positive regulation of cholesterol import] which results in increased abundance of Cholesterol], in Hep G2 Cells (PMID 34842334)
- Cholesterol results in increased positive regulation of cholesterol metabolic process, in Hep G2 Cells (PMID 28275691)
- [Cholesterol results in increased positive regulation of cholesterol metabolic process] which results in increased abundance of Cholesterol Esters, in Hep G2 Cells (PMID 28275691)
- [Cyclosporine results in decreased positive regulation of cholesterol metabolic process] which results in increased abundance of Cholesterol, in Hep G2 Cells (PMID 25562108)
- [SAN 58035 results in decreased positive regulation of cholesterol metabolic process] which results in increased abundance of Cholesterol, in Hep G2 Cells (PMID 28275691)
- [[EGF protein binds to 1,2-dioleoyl-3-phosphoethanolamine-n-(poly(ethyleneglycol))-hydroxy succinamide] co-treated with [1,2-distearoyllecithin co-treated with Cholesterol co-treated with 1,2-distearoyl-sn-glycero-3-phosphoethanolamine-N-methoxy-poly(ethylene glycol 2000)]] affects the reaction [Silver Compounds results in increased positive regulation of cytolysis], in Tongue, Cell Line, Tumor (PMID 35385781)
- [[[EGF protein binds to 1,2-dioleoyl-3-phosphoethanolamine-n-(poly(ethyleneglycol))-hydroxy succinamide] co-treated with [1,2-distearoyllecithin co-treated with Cholesterol co-treated with 1,2-distearoyl-sn-glycero-3-phosphoethanolamine-N-methoxy-poly(ethylene glycol 2000)]] co-treated with Silver Compounds] results in increased positive regulation of cytolysis, in Foreskin, Fibroblasts (PMID 35385781)
- [[[EGF protein binds to 1,2-dioleoyl-3-phosphoethanolamine-n-(poly(ethyleneglycol))-hydroxy succinamide] co-treated with [1,2-distearoyllecithin co-treated with Cholesterol co-treated with 1,2-distearoyl-sn-glycero-3-phosphoethanolamine-N-methoxy-poly(ethylene glycol 2000)]] co-treated with Silver Compounds] results in increased positive regulation of cytolysis, in A549 Cells (PMID 35385781)
- [[[EGF protein binds to 1,2-dioleoyl-3-phosphoethanolamine-n-(poly(ethyleneglycol))-hydroxy succinamide] co-treated with [1,2-distearoyllecithin co-treated with Cholesterol co-treated with 1,2-distearoyl-sn-glycero-3-phosphoethanolamine-N-methoxy-poly(ethylene glycol 2000)]] results in increased susceptibility to Silver Compounds] which results in increased positive regulation of cytolysis, in A549 Cells (PMID 35385781)
- Cholesterol results in increased positive regulation of lysosomal membrane permeability, in Hep G2 Cells (PMID 28275691)
- Cholesterol results in decreased positive regulation of lysosomal protein catabolic process, in Hep G2 Cells (PMID 28275691)
- [[[EGF protein binds to 1,2-dioleoyl-3-phosphoethanolamine-n-(poly(ethyleneglycol))-hydroxy succinamide] co-treated with [1,2-distearoyllecithin co-treated with Cholesterol co-treated with 1,2-distearoyl-sn-glycero-3-phosphoethanolamine-N-methoxy-poly(ethylene glycol 2000)]] co-treated with Silver Compounds] results in increased positive regulation of superoxide dismutase activity, in A549 Cells (PMID 35385781)
- [[[EGF protein binds to 1,2-dioleoyl-3-phosphoethanolamine-n-(poly(ethyleneglycol))-hydroxy succinamide] co-treated with [1,2-distearoyllecithin co-treated with Cholesterol co-treated with 1,2-distearoyl-sn-glycero-3-phosphoethanolamine-N-methoxy-poly(ethylene glycol 2000)]] co-treated with Silver Compounds] results in increased positive regulation of superoxide dismutase activity, in Tongue, Cell Line, Tumor (PMID 35385781)
- [[EGF protein binds to 1,2-dioleoyl-3-phosphoethanolamine-n-(poly(ethyleneglycol))-hydroxy succinamide] co-treated with [1,2-distearoyllecithin co-treated with Cholesterol co-treated with 1,2-distearoyl-sn-glycero-3-phosphoethanolamine-N-methoxy-poly(ethylene glycol 2000)]] inhibits the reaction [Silver Compounds results in increased positive regulation of superoxide dismutase activity], in Foreskin, Fibroblasts (PMID 35385781)
- [[EGF protein binds to 1,2-dioleoyl-3-phosphoethanolamine-n-(poly(ethyleneglycol))-hydroxy succinamide] co-treated with [1,2-distearoyllecithin co-treated with Cholesterol co-treated with 1,2-distearoyl-sn-glycero-3-phosphoethanolamine-N-methoxy-poly(ethylene glycol 2000)]] promotes the reaction [Silver Compounds results in increased positive regulation of superoxide dismutase activity], in A549 Cells (PMID 35385781)
- [[EGF protein binds to 1,2-dioleoyl-3-phosphoethanolamine-n-(poly(ethyleneglycol))-hydroxy succinamide] co-treated with [1,2-distearoyllecithin co-treated with Cholesterol co-treated with 1,2-distearoyl-sn-glycero-3-phosphoethanolamine-N-methoxy-poly(ethylene glycol 2000)]] promotes the reaction [Silver Compounds results in increased positive regulation of superoxide dismutase activity], in Tongue, Cell Line, Tumor (PMID 35385781)
- [EGF protein co-treated with [[EGF protein binds to 1,2-dioleoyl-3-phosphoethanolamine-n-(poly(ethyleneglycol))-hydroxy succinamide] co-treated with [1,2-distearoyllecithin co-treated with Cholesterol co-treated with 1,2-distearoyl-sn-glycero-3-phosphoethanolamine-N-methoxy-poly(ethylene glycol 2000)]]] inhibits the reaction [[EGF protein co-treated with Silver Compounds] results in increased positive regulation of superoxide dismutase activity], in Foreskin, Fibroblasts (PMID 35385781)
- [EGF protein co-treated with [[EGF protein binds to 1,2-dioleoyl-3-phosphoethanolamine-n-(poly(ethyleneglycol))-hydroxy succinamide] co-treated with [1,2-distearoyllecithin co-treated with Cholesterol co-treated with 1,2-distearoyl-sn-glycero-3-phosphoethanolamine-N-methoxy-poly(ethylene glycol 2000)]]] inhibits the reaction [[EGF protein co-treated with Silver Compounds] results in increased positive regulation of superoxide dismutase activity], in A549 Cells (PMID 35385781)
- [EGF protein co-treated with [[EGF protein binds to 1,2-dioleoyl-3-phosphoethanolamine-n-(poly(ethyleneglycol))-hydroxy succinamide] co-treated with [1,2-distearoyllecithin co-treated with Cholesterol co-treated with 1,2-distearoyl-sn-glycero-3-phosphoethanolamine-N-methoxy-poly(ethylene glycol 2000)]]] inhibits the reaction [[EGF protein co-treated with Silver Compounds] results in increased positive regulation of superoxide dismutase activity], in Tongue, Cell Line, Tumor (PMID 35385781)
- [Cholesterol co-treated with Ozone] results in increased protein lipidation, in Bronchi, Epithelial Cells, Cell Line (PMID 27703007)
- [perfluorodecanoic acid affects regulation of cholesterol biosynthetic process] which results in increased abundance of Cholesterol, in Plasma (PMID 29156323)
- [perfluorooctane sulfonic acid affects regulation of cholesterol biosynthetic process] which results in increased abundance of Cholesterol, in Plasma (PMID 29156323)
- [perfluorooctanoic acid affects regulation of cholesterol biosynthetic process] which results in increased abundance of Cholesterol, in Plasma (PMID 29156323)
- [[Air Pollutants results in increased abundance of Nitrogen Dioxide] which affects regulation of cholesterol metabolic process] which affects the abundance of Cholesterol, in Serum (PMID 31622905)
- [[Diethylhexyl Phthalate results in increased abundance of 2-ethyl-5-carboxypentyl phthalate] which affects regulation of cholesterol metabolic process] which affects the abundance of Cholesterol, in Serum (PMID 37093692)
- [[Diethylhexyl Phthalate results in increased abundance of mono(2-ethyl-5-hydroxyhexyl) phthalate] which affects regulation of cholesterol metabolic process] which affects the abundance of Cholesterol, in Serum (PMID 37093692)
- [[Diethylhexyl Phthalate results in increased abundance of mono(2-ethyl-5-oxohexyl)phthalate] which affects regulation of cholesterol metabolic process] which affects the abundance of Cholesterol, in Serum (PMID 37093692)
- [[Diethylhexyl Phthalate results in increased abundance of mono-(2-ethylhexyl)phthalate] which affects regulation of cholesterol metabolic process] which affects the abundance of Cholesterol, in Serum (PMID 37093692)
- [Organophosphates affects regulation of cholesterol metabolic process] which results in increased abundance of Cholesterol, in Granulosa Cells, Cell Line, Tumor (PMID 38603619)
- [[[EGF protein binds to 1,2-dioleoyl-3-phosphoethanolamine-n-(poly(ethyleneglycol))-hydroxy succinamide] co-treated with [1,2-distearoyllecithin co-treated with Cholesterol co-treated with 1,2-distearoyl-sn-glycero-3-phosphoethanolamine-N-methoxy-poly(ethylene glycol 2000)]] co-treated with Silver Compounds] affects regulation of cytolysis, in Tongue, Cell Line, Tumor (PMID 35385781)
- [[EGF protein binds to 1,2-dioleoyl-3-phosphoethanolamine-n-(poly(ethyleneglycol))-hydroxy succinamide] co-treated with [1,2-distearoyllecithin co-treated with Cholesterol co-treated with 1,2-distearoyl-sn-glycero-3-phosphoethanolamine-N-methoxy-poly(ethylene glycol 2000)]] inhibits the reaction [Silver Compounds affects regulation of cytolysis], in Foreskin, Fibroblasts (PMID 35385781)
- [geraniol affects regulation of lipid biosynthetic process] which results in decreased chemical synthesis of Cholesterol, in Hep G2 Cells (PMID 21735455)
- [Simvastatin affects regulation of lipid biosynthetic process] which results in decreased chemical synthesis of Cholesterol, in Hep G2 Cells (PMID 21735455)
- Cholesterol analog affects superoxide anion generation, in THP-1 Cells (PMID 32022557)
- [Cholesterol analog affects superoxide anion generation] which results in increased abundance of Superoxides, in THP-1 Cells (PMID 32022557)
- Cholesterol analog promotes the reaction [[altertoxin II affects superoxide anion generation] which results in increased abundance of Superoxides], in THP-1 Cells (PMID 32022557)
- [APOE protein affects the susceptibility to Cholesterol] which affects triglyceride biosynthetic process, in Plasma (PMID 21601209)
- Salicylic Acid affects the reaction [[APOE protein affects the susceptibility to Cholesterol] which affects triglyceride biosynthetic process], in Plasma (PMID 21601209)
- Cholesterol inhibits the reaction [arachidonyl dopamine results in decreased wound healing, spreading of cells], in Breast, Cell Line, Tumor (PMID 33393692)
